MicroRNA-34a targets the colorectal cancer pathway
Analysis of microRNA-34a expression profile and rs2666433 variant in colorectal cancer: a pilot study. Manal S. Fawzy, et al. Sci Rep. 2020;10:16940. PMC7547073, F2

MicroRNA-34a targets the colorectal cancer pathway. Genes targeted by miRNA34a are colored in orange. In the CRC pathway (KEGG: hsa05210),, miR-34a-5p significantly targets 30 genes (P = 0.0013); including B-Raf proto-oncogene, serine/threonine kinase (BRAF), Ras-Related C3 Botulinum Toxin Substrate 2 (RAC2), phosphoinositide-3-kinase regulatory subunit 2 (PIK3R2), phosphatidylinositol-4,5-bisphosphate 3-kinase catalytic subunit alpha (PIK3CA), RAF1, B-cell lymphoma-2 (BCL2), BCL2 associated agonist of cell death (BAD), Baculoviral IAP repeat containing 5 (BIRC5), transforming growth factor beta 1 (TGFB1), TGFB3, TGFB-receptor 2 (TGFBR2), TCF7L1 (Transcription Factor 7 Like 1), ARAF, Tumor Protein P53 (TP53), AKT serine/threonine kinase 2 (AKT2), Jun proto-oncogene, AP-1 transcription factor subunit (JUN), cyclin D1 (CCND1), mothers against DPP homolog 4 (SMAD4), catenin beta 1 (CTNNB1), MutS homolog 6 (MSH6), axis inhibition proteins 2 (AXIN2), MYC proto-oncogene, BHLH transcription factor (MYC), mitogen-activated protein kinase 1 (MAPK1), MAPK3, MAPK8, mitogen-activated protein kinase kinase 1 (MAP2K1), caspase-9 (CASP9), Ral guanine nucleotide dissociation stimulator (RALGDS), lymphoid enhancer binding factor 1 (LEF1), cytochrome C, somatic (CYCS).

Text mining of the figure suggests these Homo sapiens genes: TGFB3, DCC, TGFBR2, KRAS, CASP9, SMAD4, PIK3CA, ARAF, RALGDS, CASP3, AKT2, MAP2K1, RAC2, BCL2, CTNNB1, BAD, AXIN2, CYCS, LEF1, MYC, JUN, FOS, CCND1, TP53
Text mining of the figure suggests these Mus musculus genes: Tgfb3, Dcc, Tgfbr2, Kras, Casp9, Smad4, Pik3ca, Araf, Ralgds, Casp3, Akt2, Map2k1, Rac2, Apk, Bcl2, Ctnnb1, Bad, Axin2, Cycs, Lef1, Myc, Jun, Fos, Ccnd1
